ptw (ZFIN:ZDB-GENE-070117-2246)
GO-CAM causal activity model. Organism: Danio rerio.

Annotated activities:
- ZDB-GENE-070117-2246 acts causally upstream of or within ventricular system development [PMID 9007242]
- ZDB-GENE-070117-2246 acts causally upstream of or within central nervous system maturation [PMID 9007242]